Caption: Mechanism of action of non-oncological drugs in ovarian cancer (OC). Statins inhibit 3-hydroxy-3-methylglutaryl-coenzyme A reductase (HMGCR) leading to the blocking of cholesterol biosynthetic pathway though a mevalonate-dependent mechanism. Moreover, statins can block drug efflux pumps by a mevalonate-independent mechanism. Bisphosphonates block farnesyl pyrophosphate synthase, located downstream HMGCR, leading to the impairment of cholesterol biosynthesis. Metformin inhibits insulin signals and glucose synthesis via respiratory-chain complex I blockage. Ritonavir is a protease inhibitor that inhibits the production of phosphorylated protein kinase B (AKT) leading to the impairment of phosphatidylinositol 3-kinases (PI3K)-Akt pathway. Itraconazole can inhibit Hedgehog, mammalian target of rapamycin (mTOR), and Wnt signalling pathway. Moreover, itraconazole can inhibit angiogenesis and lymphangiogenesis, and promote the overexpression of P-glycoprotein. Ivermectin interferes with several cellular mechanisms, including multidrug resistance proteins (MDR) inhibition, Akt/mTOR, and Wnt signalling pathways modulation, p21–activated kinase (PAK-1) and yes-associated protein 1 (YAP1). Moreover, ivermectin promotes the increase of intracellular reactive oxygen species (ROS) levels leading to the downregulation of stemness genes. Adenosine diphosphate (ADP); adenosine monophosphate (AMP); adenosine triphosphate (ATP); 3-Hydroxy-3-methylglutaryl-coenzyme A (HMG-CoA).
Paper: Recycling the Purpose of Old Drugs to Treat Ovarian Cancer. Mariana Nunes, et al. Int J Mol Sci. 2020 Oct;21(20):7768. PMC7656306, F1
Pathway figure: Action of non-oncological drugs in ovarian cancer (OC)
